indole-3-acetate degradation I

Organisms with evidence: Pseudomonas putida
Source: MetaCyc
The source copy stores no step order; order and directions below are inferred from shared metabolites.

Steps:
1. (indol-3-yl)acetate + oxygen + NADH + H+ => (2-hydroxy-1H-indol-3-yl)acetate + H2O + NAD+ (EC 1.14.13.235; RXN-14711)
   enzyme: indole-3-acetate monooxygenase [Pseudomonas putida], encoded by iacA (E6B08_12580); cofactors: FAD
2. (2-hydroxy-1H-indol-3-yl)acetate + oxygen + NADH + H+ => 2-(3-hydroxy-2-oxo-1H-indol-3-yl)acetate + H2O + NAD+ (EC 1.14.13.-; RXN-3941)
   enzyme: 2-hydroxy-indole-3-acetate 3-monooxygenase [Pseudomonas putida], encoded by iacE (B0FXI4), iacB
3. 2-(3-hydroxy-2-oxo-1H-indol-3-yl)acetate + oxygen + NAD(P)H => catechol + NAD(P)+ (RXN-20920)
   enzyme: 2-(3-hydroxy-2-oxo-1H-indol-3-yl)acetate dioxygenase [Pseudomonas putida], encoded by iacC (B0FXI2) + iacD (B0FXI3); cofactors: a Rieske [2Fe-2S] iron-sulfur cluster
   enzyme: 2-(3-hydroxy-2-oxo-1H-indol-3-yl)acetate dioxygenase [Pseudomonas putida], encoded by iacG, iacF

Genes (7): iacA, iacE, iacB, iacC, iacD, iacG, iacF

Identifier: PWY-2421
Synonyms: indole-3-acetic acid degradation I
Pathway class: Indole-3-acetate Degradation
Expected taxonomic range: Bacteria
